A biochemical reaction

Equation:
Sulfur-carrier protein + ATP <=> Adenylyl-[sulfur-carrier protein] + Diphosphate

Compounds:
* ATP (C00002, C10H16N5O13P3)
* Diphosphate (C00013, H4P2O7)
* Sulfur-carrier protein (C15810, C4H7N2O3R)
* Adenylyl-[sulfur-carrier protein] (C15813, C14H19N7O9PR)

Substrate-product pairs:
* Sulfur-carrier protein / Adenylyl-[sulfur-carrier protein] (RC00043)

Pathways:
* Thiamine metabolism (map00730)
* Metabolic pathways (map01100)
* Biosynthesis of cofactors (map01240)

Modules:
* Thiamine biosynthesis, prokaryotes, AIR (+ DXP/tyrosine) => TMP/TPP (M00127)
* Thiamine biosynthesis, prokaryotes, AIR (+ DXP/glycine) => TMP/TPP (M00895)

This reaction is ATP:[sulfur-carrier protein] adenylyltransferase.
KEGG reaction R07459

Enzymes:
* sulfur carrier protein ThiS adenylyltransferase (EC 2.7.7.73)
* molybdopterin-synthase adenylyltransferase (EC 2.7.7.80)

Orthologs:
* sulfur carrier protein ThiS adenylyltransferase (thiF, K03148): E. coli thiF
* adenylyltransferase and sulfurtransferase (MOCS3, UBA4, K11996): human MOCS3; budding yeast UBA4; Arabidopsis CNX5
* molybdopterin-synthase adenylyltransferase (moeB, K21029): E. coli moeB
* sulfur-carrier protein adenylyltransferase/sulfurtransferase (moeZR, moeBR, K21147)

Cross-references:
* RHEA: 43347 43619
